Organism: Oryza sativa

Steps in order:

1. Myo-inositol oxygenase
Myo-inositol is converted into D-glucuronate by enzymatic activity of Inositol oxygenase.
Inputs: O2 + Ins
Outputs: H2O + GlcA
Compartment: cytosol
Enzyme or catalyst: inositol oxygenase (LOC_OS06G36560.1) (Os06g0561000), inositol oxygenase activity (EC 1.13.99.1)
Where:
  Ins = myo-inositol
  GlcA = D-glucuronate
Next: step 2

2. Glucuronokinase
D-glucuronate is converted into alpha-D-glucuronate 1-phosphate by enzymatic activity of glucuronokinase.
Inputs: GlcA + ATP
Outputs: alpha-D-glucuronate 1-phosphate + ADP
Compartment: cytosol
Enzyme or catalyst: Glucuronokinase (LOC_Os11g11060.1) (Os11g0217300), glucuronokinase activity (EC 2.7.1.43)
Where:
  alpha-D-glucuronate 1-phosphate = D-glucuronate 1-phosphate
Next: step 3

3. Glucuronate-1-phosphate uridylyltransferase
Alpha-D-glucuronate 1-phosphate is converted into UDP-D-glucuronate by enzymatic activity of glucuronate-1-phosphate uridylyltransferase.
Inputs: alpha-D-glucuronate 1-phosphate + UTP
Outputs: UDP-GlcA + PPi
Compartment: cytosol
Enzyme or catalyst: Glucuronate-1-phosphate uridylyltransferase (LOC_Os06g48760) (USP), glucuronate-1-phosphate uridylyltransferase activity (EC 2.7.7.44)
Where:
  UDP-GlcA = UDP-alpha-D-glucuronate(3-)

Participating genes (3): Os06g0561000, Os11g0217300, USP

Name of the pathway: UDP-D-glucuronate biosynthesis (from myo-inositol)
Plant Reactome R-OSA-1119431

Parent pathway: Carbohydrate metabolism

UDP-D-glucuronate biosynthesis (from myo-inositol)
Developed by Gramene.org